Guanine Nucleotides
Homo sapiens, Comparative Toxicogenomics Database, MeSH D006150

Interactions in context:
- Guanine Nucleotides affects the reaction [Carvedilol binds to ADRB1 protein] (PMID 1378154)
- Guanine Nucleotides affects the reaction [Carvedilol binds to ADRB2 protein] (PMID 1378154)
